CD164 (Homo sapiens): relations recorded in Comparative Toxicogenomics Database
This database curates links between chemicals and genes. Its gene-to-gene pairs are inferred by rule, often only because both genes are linked to the same chemical, so the cited papers may not show a direct effect.

CD164 has its expression controlled by NOG [PMID 27188386].
CD164 is affected by 17beta-estradiol [PMID 18556351]; Arsenic Trioxide [PMID 19128835]; CGP 52608 [PMID 28238834]; Dasatinib [PMID 18180381]; FR900359 [PMID 37730182]; Lactic Acid [PMID 30851411]; acrolein [PMID 32699268]; aflatoxin B1 [PMID 27153756]; all-trans-retinoic acid [PMID 21934132, 33167477]; alpha-pinene [PMID 32699268]; aristolochic acid A [PMID 33212167]; cadmium atom [PMID 35301059, 37325564]; copper(II) sulfate [PMID 19549813]; diethylstilbestrol [PMID 36621641]; dorsomorphin [PMID 27188386]; doxorubicin [PMID 29803840]; formaldehyde [PMID 23649840]; hydrogen peroxide [PMID 20044591]; lead(0) [PMID 31636367]; methylmercury chloride [PMID 26272509, 27188386]; ozone [PMID 32699268]; phenylmercury acetate [PMID 26272509, 27188386]; temozolomide [PMID 31758290]; testosterone [PMID 33359661]; valproic acid [PMID 28001369].
CD164 is affected by volatile organic compound [PMID 32699268].
CD164 is in a complex with RORA.